Sulukast (USAN/INN)
KEGG drug D02850

## Properties
* Formula: C25H36N4O3S
* Exact mass: 472.2508
* Mol weight: 472.65

## Efficacy
* Antiasthmatic, Leukotriene receptor antagonist

## Targets
* CYSLTR1

## Pathways of the targets
* Neuroactive ligand-receptor interaction (hsa04080)

## Class
* Anti-allergic agent
* DG01541  Cysteinyl leukotriene receptor antagonist

## Classification
* Drug groups > Anti-allergic agent > DG01541  Cysteinyl leukotriene receptor antagonist
* Target-based classification of drugs > G Protein-coupled receptors > Rhodopsin family > Cysteinyl leukotriene > CYSLTR1

## Comment
* Leukotriene analog

## Cross-references
* CAS: 98116-53-1
* PubChem: 17397007
* ChEBI: 177556
* LigandBox: D02850
* NIKKAJI: J356.362F
